HHV1-US3 inhibition of host NF-kappa-B signaling via RELA (Human-Herpesvirus)
GO-CAM causal activity model. Organism: Homo sapiens, Human alphaherpesvirus 1 strain 17.
Gene products: KPNA2, NFKBIA, RELA, US3

Activities in causal order:
1. protein serine/threonine kinase activity, enabled by US3 [direct assay: PMID 24807716]
   input: RELA [PMID 24807716]
   occurs in: host cell cytoplasm [PMID 24807716]
   part of: negative regulation of protein localization to nucleus (part of symbiont-mediated suppression of host NF-kappaB cascade) [PMID 24807716]
   directly negatively regulates (-) step 3 (KPNA2 nuclear import signal receptor activity) [direct assay: PMID 24807716]

2. protein sequestering activity, enabled by NFKBIA [direct assay: PMID 1493333]
   input: RELA [PMID 1493333]
   occurs in: cytoplasm [PMID 1493333]
   part of: non-canonical NF-kappaB signal transduction [PMID 1493333]
   directly negatively regulates (-) step 3 (KPNA2 nuclear import signal receptor activity) [direct assay: PMID 1493333]

3. nuclear import signal receptor activity, enabled by KPNA2 [direct assay: PMID 32290222]
   input: RELA [PMID 23906023]
   occurs in: nuclear membrane [PMID 7635189]
   part of: protein import into nucleus [PMID 32290222]
   directly positively regulates (+) step 4 (RELA DNA-binding transcription factor activity) [direct assay: PMID 32290222]

4. DNA-binding transcription factor activity, enabled by RELA [direct assay: PMID 8413223]
   occurs in: chromatin [PMID 8413223]
   part of: non-canonical NF-kappaB signal transduction [PMID 8413223]